Schematic model put forward the potential role of P4HB at different GBM cell states to TMZ treatment
Inhibition of prolyl 4-hydroxylase, beta polypeptide (P4HB) attenuates temozolomide resistance in malignant glioma via the endoplasmic reticulum stress response (ERSR) pathways. Stella Sun, et al. Neuro Oncol. 2013 May;15(5):562-577. PMC3635523, F7

Schematic model put forward the potential role of P4HB at different GBM cell states to TMZ treatment. ER stress is induced during the treatment of TMZ to TMZ-sensitive GBM cells and activates the proapopotic UPR signaling pathway. We hypothesize that P4HB as an ER chaperone will be dissociated from one of the ER stressor PERK, so as to enhance binding to the unfolded proteins in the ER lumen. Dissociation of P4HB from the ER stress transducer will trigger the PERK-eIF2α pathway by inducing the transcription of ATF4 which in turn enhancing the expression of proapoptotic CCAAT/enhancer-binding protein-homologous protein (CHOP). CHOP will subsequently activate the apoptotic machinery consisting of Bax, caspase-3 and -7, leading to cell death. In TMZ-resistant GBM cells, the presence of high level of P4HB is sufficiently bound to the unfolded proteins, therefore no induction of proapoptotic UPR signaling by ER stress. Nevertheless, P4HB inhibition can alternatively resensitize TMZ-resistant GBM cells to TMZ because of the insufficient P4HB binding to misfolded proteins. After prolonged ER stress, UPR induced apoptosis will be activated.

Automatic matches of the figure's words to Homo sapiens gene names (unchecked): P4HB, ATF6, EIF2A, ATF4, BAX
